Drinking Water
Rattus norvegicus, Comparative Toxicogenomics Database, MeSH D060766

Interactions in context:
- [Drinking Water deficiency co-treated with Furosemide co-treated with iodixanol] results in decreased expression of GCLM mRNA (PMID 29860548)
- [Drinking Water deficiency co-treated with Furosemide co-treated with Iohexol] results in decreased expression of GCLM mRNA (PMID 29860548)
- [Drinking Water deficiency co-treated with Furosemide co-treated with iodixanol] results in increased expression of HMGB1 protein (PMID 29860548)
- [Drinking Water deficiency co-treated with Furosemide co-treated with Iohexol] results in increased expression of HMGB1 protein (PMID 29860548)
- [Drinking Water deficiency co-treated with Furosemide co-treated with iodixanol] results in increased expression of HMOX1 mRNA (PMID 29860548)
- [Drinking Water deficiency co-treated with Furosemide co-treated with Iohexol] results in increased expression of HMOX1 mRNA (PMID 29860548)
- [Drinking Water deficiency co-treated with Furosemide co-treated with Iohexol] results in increased expression of NLRP3 protein (PMID 29860548)
- [Drinking Water deficiency co-treated with Furosemide co-treated with Iohexol] results in decreased expression of NQO1 mRNA (PMID 29860548)
- [Drinking Water deficiency co-treated with Furosemide co-treated with iodixanol] results in increased expression of PINK1 protein (PMID 29860548)
- [Drinking Water deficiency co-treated with Furosemide co-treated with iodixanol] results in increased expression of PRKN protein (PMID 29860548)
- [Drinking Water deficiency co-treated with Furosemide] results in increased expression of SQSTM1 protein (PMID 29860548)
- iodixanol inhibits the reaction [[Drinking Water deficiency co-treated with Furosemide] results in increased expression of SQSTM1 protein] (PMID 29860548)
- Iohexol inhibits the reaction [[Drinking Water deficiency co-treated with Furosemide] results in increased expression of SQSTM1 protein] (PMID 29860548)

Effects on cell and tissue processes:
- [Drinking Water deficiency co-treated with Furosemide co-treated with iodixanol] results in increased apoptotic process, in Kidney Tubules (PMID 29860548)
- [Drinking Water deficiency co-treated with Furosemide co-treated with Iohexol] results in increased apoptotic process, in Kidney Tubules (PMID 29860548)
- [Drinking Water deficiency co-treated with Furosemide co-treated with iodixanol] results in increased autophagosome organization, in Kidney Tubules, Epithelial Cells (PMID 29860548)
- [Drinking Water deficiency co-treated with Furosemide co-treated with Iohexol] results in increased autophagosome organization, in Kidney Tubules, Epithelial Cells (PMID 29860548)
- [Drinking Water deficiency co-treated with Furosemide] results in increased autophagy of mitochondrion, in Kidney Tubules (PMID 29860548)
- iodixanol promotes the reaction [[Drinking Water deficiency co-treated with Furosemide] results in increased autophagy of mitochondrion], in Kidney Tubules (PMID 29860548)
- Iohexol promotes the reaction [[Drinking Water deficiency co-treated with Furosemide] results in increased autophagy of mitochondrion], in Kidney Tubules (PMID 29860548)
- bisphenol A affects the reaction [[Drinking Water deficiency affects behavioral response to water deprivation] which affects the uptake of Sodium Chloride, Dietary] (PMID 35644309)
- Drinking Water deficiency affects behavioral response to water deprivation (PMID 35644309)
- [Drinking Water deficiency affects behavioral response to water deprivation] which affects the uptake of Sodium Chloride, Dietary (PMID 35644309)
- [Drinking Water deficiency co-treated with Furosemide co-treated with Iohexol] affects creatinine metabolic process, in Serum (PMID 29860548)
- [Methylnitrosourea affects drinking behavior] which results in increased abundance of Drinking Water (PMID 38977090)
- [sodium arsenite affects drinking behavior] which results in decreased abundance of Drinking Water (PMID 38977090)
- [Drinking Water deficiency co-treated with Furosemide co-treated with iodixanol] results in increased lipid catabolic process, in Kidney (PMID 29860548)
- [Drinking Water deficiency co-treated with Furosemide co-treated with Iohexol] results in increased lipid catabolic process, in Kidney (PMID 29860548)
- [Drinking Water deficiency co-treated with Furosemide co-treated with iodixanol] results in increased mitochondrial DNA replication, in Plasma (PMID 29860548)
- [Drinking Water deficiency co-treated with Furosemide co-treated with Iohexol] results in increased mitochondrial DNA replication, in Plasma (PMID 29860548)
- [Drinking Water deficiency co-treated with Furosemide co-treated with Iohexol] results in decreased mitochondrion organization, in Kidney Tubules, Epithelial Cells (PMID 29860548)
- [Drinking Water deficiency co-treated with Furosemide] results in decreased superoxide dismutase activity, in Kidney (PMID 29860548)
- iodixanol promotes the reaction [[Drinking Water deficiency co-treated with Furosemide] results in decreased superoxide dismutase activity], in Kidney (PMID 29860548)
- Iohexol promotes the reaction [[Drinking Water deficiency co-treated with Furosemide] results in decreased superoxide dismutase activity], in Kidney (PMID 29860548)
